prolonged, estrus cycle leads to decreased, Fertility
Key event relationship 3770, AOP-Wiki
Upstream event: prolonged, estrus cycle
Downstream event: decreased, Fertility

Taxa (evidence): Placental Mammals (high)
Life stages: Adult, reproductively mature (moderate)
Sex: Female (high)

Part of:
- Activation, estrogen receptor alpha leads to decreased fertility via prolonged estrus cycle (AOP 640)

Description:
The estrus cycle is a coordinated series of changes that results in fertility in rodents through hormone signaling, including Progesterone, Estradiol, Luteinizing Hormone, and Follicle-Stimulating Hormone, in order to progress through metestrus, diestrus, proestrus, and estrous phases over a period of 4-5 days in rodents, inducing changes in changes to the uterus and vagina (for review see Miller and Takahashi 2014; Swift et al. 2024). In proestrus, increased estradiol levels occur, and physiological changes include ovarian follicle development and the thickening of the uterine wall in preparation for potential pregnancy. In estrus, a surge in luteinizing hormone levels occur, and ovulation of the mature egg. Metestrus is a short transition between estrus and diestrus, features an increase in progesterone levels, and development of the corpus luteum begins in preparation for pregnancy. Diestrus includes continued high levels of progesterone and further development of the corpus luteum; if pregnancy does not occur the corpus luteum regresses and resetting of the cycle occurs.
A prolonged estrus period occurs due to a disruption of the estrus cycle resulting in a failure to ovulate. A failure to ovulate results in an inability for reproduction to occur, and a resulting decrease in fertility, as a mature egg is not available to be fertilized.

Evidence collection:
This Key Event Relationship was part of an Environmental Protection Agency effort to develop AOPs that establish scientifically supported causal linkages between alternative endpoints measured using new approach methodologies (NAMs) and guideline apical endpoints measured in Tier 1 and Tier 2 test guidelines (U.S. EPA, 2025) employed by the Endocrine Disruptor Screening Program (EDSP). A series of key events that represent significant, measurable, milestones connecting molecular initiation to apical endpoints indicative of adversity were identified based on scientific review articles and empirical studies. Additionally, scientific evidence supporting the causal relationships between each pair of key events was assembled and evaluated. The present effort focused primarily on empirical studies with laboratory rodents and other mammals.
Empirical studies are focused on prolonged estrus and decreased fertility, in support of development of AOP 640.
Authors of KER 3770 did a further evaluation of published peer-reviewed literature to provide additional evidence in support of the key event relationship. The literature used to support this KER began with the test guidelines and followed to primary, secondary, and/or tertiary works concerning the relevant underlying biology. In addition, search engines were used to target journal articles with term ‘prolonged estrus’, ‘irregular estrus cycle, ‘decreased fertility, and ‘Infertility’ to locate representative empirical studies that support the key event relationship.
Following initial human effort in AOP development, artificial Intelligence (AI)-assisted literature search and synthesis, using EPA-AI GPT5, was used to identify additional literature, and draft Uncertainties and Inconsistencies content of this KER page. Additionally, EPA-AI GPT5 was also used to check for additional text improvement in other sections. All content generated through this process were reviewed and verified by the KER author against literature sources, prior to inclusion.

Biological plausibility:
Prolonged estrus cycle and resulting decreased fertility have been studied in laboratory mammals by addition of various forms of estradiol and toxicants. Prolonged estrus results in a failure to ovulate, inability to successfully reproduce, and decreased fertility. Absence of a corpus luteum is sometimes used as an indicator for loss of fertility as the progesterone produced by the corpus luteum is necessary for implantation in the uterus and for maintaining an early pregnancy (Duncan 2021).

Empirical evidence:
Species | Duration | Dose | Prolonged estrus cycle? | Decreased fertility? | Summary | Citation
Rats (Rattus norvegicus) | 60 days | 1 mg/0.05 ml oil 17B-estradiol injected day 5. | yes | yes | Rats injected with estradiol had statistically significant decreased frequency of regular estrus cycle, with increased frequency of prolonged and persistent estrus leading to statistically significant decrease of rats with ovaries with corpus luteum with inferred decreased fertility. | Kouki et al. (2005)
Rats (Rattus norvegicus) | 10 months | 0.02, 0.2, 2, 20, or 200 ug/kg of body weight 17α-ethynylestradiol injected within 24 hours of birth. | yes | yes | Rats injected with ethynylestradiol had statistically significant increase in the incidence of abnormal estrus cycles in 10-week-old rats at 200 ug/kg, 14-week-old rats at 20 ug/kg, 18-week-old rats at 2 ug/kg and 22-week-old rats at 0.2 ug/kg compared to the 0 ug/kg group by persistent estrus leading to statistically significant increase of rats with loss of corpus luteum for doses >= 0.2 ug/kg with inferred decreased fertility. | Takahashi et al. (2013)
Rats (Rattus norvegicus) | 23 weeks | 0.4, 2 ug/kg/d oral 17α-ethynylestradiol for 5 days beginning post-natal day 1. | yes | yes | Female mice exposed to ethynylestradiol had increased frequency of persistent estrus and irregular estrus cycles, with statistically significant decreased estrus cycles and statistically significant increased number of estrus/proestrus days at all doses leading to increased frequency of absence of corpus luteum at all doses, with no corpus luteum detected in animals exposed to the highest dose, with inferred decreased fertility. | Shirota et al. (2015)

Uncertainties and inconsistencies:
- Detecting prolonged estrus versus normal estrus.
- In order to detect prolonged estrus cycles in laboratory rodents, measurements should be taken daily at the same time of day over multiple cycle periods in order to distinguish prolonged estrus from normal estrus cycles (OECD 2007).
- Age effects
- Laboratory rodent test animals should be nearing reproductive maturity or at reproductive maturity in order to distinguish stressor effects from the age-related onset of senescence in which older animals have irregular estrus cycles and more instances of prolonged estrus (OECD 2007; Miller and Takahashi 2014).
- Indirect assessment of decreased fertility.
- Studies with laboratory rodents that demonstrate absence of corpora luteum and other histological endpoints (Kouki et al. 2005; Takahashi et al. 2013; Shirota et al. 2015) are an indirect assessment of decreased fertility rather than directly assessing fertility by mating success, litter size, or fecundity.

Taxonomic applicability:
Life Stage: Applies to adult, reproductively mature.
Sex: Applies to females as specific to ovaries.
Taxonomic: Prolonged estrus is primarily studied in laboratory rodents. Plausible for placental mammals that have an estrus cycle.

References:
Duncan WC. 2021. The inadequate corpus luteum. Reproduction and Fertility 2(1): C1-C7.
Kouki T, Okamoto M, Wada S, Kishitake M and Yamanouchi K. 2005. Suppressive effect of neonatal treatment with a phytoestrogen, coumestrol, on lordosis and estrous cycle in female rats. Brain Research Bulletin 64: 449-454.
Miller, B.H. and Takahashi, J.S. 2014. Central circadian control of female reproductive function. Frontiers in Endocrinology 4(1): 195.
Organisation for Economic Co-operation and Development. 2007. Test No. 440: Uterotrophic Bioassay in Rodents: A short-term screening test for oestrogenic properties, OECD Guidelines for the Testing of Chemicals, Section 4, OECD Publishing, Paris. https://ntp.niehs.nih.gov/sites/default/files/iccvam/suppdocs/feddocs/oecd/oecdtg440.pdf (retrieved 6 May 2026).
Shirota M, Kawashima J, Nakamura T, Kamiie J, Shirota K, Yoshida M. 2015. Dose-dependent acceleration in the delayed effects of neonatal oral exposure to low-dose 17α-ethynylestradiol on reproductive functions in female Sprague-Dawley rats. The Journal of Toxicological Sciences 40: 727–738.
Swift, K.M., Gary, N.C., and Urbanczyk, P.J. 2024. On the basis of sex and sleep: the influence of the estrous cycle and sex on sleep-wake behavior. Frontiers in Neuroscience 18:1426189.
Takahashi M, Inoue K, Morikawa T, Matsuo S, Hayashi S, Tamura K, Watanabe G, Taya K, Yoshida M. 2013. Delayed effects of neonatal exposure to 17alpha-ethynylestradiol on the estrous cycle and uterine carcinogenesis in Wistar Hannover GALAS rats. Reproductive Toxicology 40: 16-23.
U.S. Environmental Protection Agency. 2025. EDSP Test Guidelines and Guidance Document. https://www.epa.gov/test-guidelines-pesticides-and-toxic-substances/edsp-test-guidelines-and-guidance-document (retrieved 25 July 2025).
Italics indicate edits from John Frisch April 2026. A full list of updates can be found in the Change Log on the View History page.